Increased Pi availability on cellular signaling
Modulating phosphate consumption, a novel therapeutic approach for the control of cancer cell proliferation and tumorigenesis. Jamie L. Arnst, et al. Biochem Pharmacol. ;183:114305-114305. PMC9667393, F2

Cell-based studies have identified specific membrane and signaling events associated with increased extracellular Pi availability including the coordinated requirement of sodium dependent Pi-transporters/sensors as well as FGF receptor signaling. Downstream signaling proteins include the FGF receptor associated factor FRS2, as well as N-ras, c-raf, Mek and ERK1/2, leading to activation of transcription factors such as AP-1, Srf, Nrf2, and Egr-1 and expression of genes associated with cell growth and metabolism. A second pathway identified as Pi-responsive includes Akt, ERK1/2, Mnk ultimately resulting in the regulation of eIF4E-BP1, a key component of the protein translation machinery. A third Pi-stimulated and required cellular event is changes in energy metabolism including an increase in oxidative phosphorylation. Stimulation of these pathways have been identified in varying cell types in response to elevated extracellular Pi. Inhibitor studies suggest that the three pathways are required for different aspects of the Pi-induced alterations in cell functions related to altered gene expression, increased proliferation and metabolism, and angiogenesis.

Automatic matches of the figure's words to Homo sapiens gene names (unchecked): FRS2, EGR1, SRF, MT-CO2, FOXC2, VEGFA
